KCNQ3 (Homo sapiens): relations recorded in HumanCyc
Pathway Commons derived these pairs by rule from the database's reactions. Any PMIDs belong to those reactions, and may not test the pair.

KCNQ3 catalyses a step that follows the step catalysed by SLC24A1.
KCNQ3 catalyses a step that precedes the step catalysed by SLC24A1.
KCNQ3 controls transport of the chemical potassium(1+) [PMID 9023774, 9230439, 9452476, 9831708, 10025409, 10219239 and 51 more].